CREB3: innate immunity interactions
Curated in InnateDB. Organism: Homo sapiens.

CREB3 interacts with CCR1 (physical association). two hybrid, epithelial cell, embryonic kidney cell line, PMID 15001559; coimmunoprecipitation, epithelial cell, embryonic kidney cell line, PMID 15001559
EGR1 interacts with CREB3 (physical association; CREB3 dna). chromatin immunoprecipitation assay, lymphocyte, chronic myeloid leukemia cell line, PMID 20690147